Pathway figure: Foyer–Halliwell–Asada pathway involved in the detoxification of hydrogen peroxide (H2O2) and maintenance of cellular redox balance
Paper: Helicobacter pylori Infection and Anemia: The Potential Role of Vitamin C and Vitamin B12. Joanna Wróblewska, et al. Molecules. 2026 May;31(9). PMC13164630, F2

Caption: The Foyer–Halliwell–Asada pathway involved in the detoxification of hydrogen peroxide (H2O2) and maintenance of cellular redox balance. Abbreviations: ascorbate (AA), dehydroascorbic acid (DHA), dehydroascorbate reductase (DHAR), glutathione reductase (GR), reduced glutathione (GSH), oxidized glutathione (GSSG)
